Organism: Mus musculus
Source: miRTarBase
Content: experimentally tested microRNA to target interactions; genes are those of the organism named

Weak evidence from HITS-CLIP聽, PMID 24038734 (1):
- Rgs4 (regulator of G-protein signaling 4)

microRNA: hsa-miR-4422
